Pathway: L-homocysteine biosynthesis
Organism: Variovorax paradoxus (strain S110)

Class: Amino-acid biosynthesis

Sub-pathway: L-homocysteine from S-adenosyl-L-homocysteine
Step 1 of 1: Adenosylhomocysteinase, gene ahcY (Vapar_4683), UniProt C5CM29, EC 3.13.2.1
  S-adenosyl-L-homocysteine + H2O = L-homocysteine + adenosine [RHEA:21708]
  Cofactors: NAD(+)
  Location: Cytoplasm
  Evidence for the pathway: by sequence model
